Data on one enzyme class from the literature (BRENDA) (part 14 of 19)
Reaction: release of an N-terminal amino acid, Xaa-/-Yaa-, in which Xaa is preferably Leu, but may be other amino acids including Pro although not Arg or Lys, and Yaa may be Pro. Amino acid amides and methyl esters are also readily hydrolysed, but rates on arylamides are exceedingly low

Post-translational modification:
- glycoprotein; Aspergillus oryzae [Matsushita-Morita 2011]
- glycoprotein (the sequence analysis of aminopeptidase indicates three potential N-glycosylation sites, the N-glycosylation of the aminopeptidase leads to higher thermostability and catalytic efficiency. Secondary structure of recombinant BSAP is analyzed by CD spectroscopy and compared with that of wild-type BSAP revealing that the effect of glycosylation on secondary structure is negligible); Bacillus subtilis [Xi 2015]
- no glycoprotein; Bos taurus [Ogata 1996]
- proteolytic modification (the pre-protein is processed to its mature form); Solanum tuberosum, Solanum lycopersicum [Walling 2004]

Variants:
- AcLAP knockout using siRNA, AcLAP knockdown affects encystation of Acanthamoeba castellanii; Acanthamoeba castellanii [Lee 2015]
- LAP-A exhibits chaperone activity which is independant of its peptidase activity; Solanum lycopersicum [Scranton 2012]
- RNA interference (RNAi), double knockout (dKO), and overexpression of the protein in bloodstream form (BF) and procyclic form (PF) Trypanosoma brucei subsp. brucei parasites in culture. RNAi-mediated depletion of LAP-A, phenotype, overview; Trypanosoma brucei brucei [Timm 2017]
- RNA interference targeting leucine aminopeptidase blocks hatching of Schistosoma mansoni eggs, overview. Knockdown of eitherSmLAP1 orSmLAP2, or both together, is accompanied by over 80% inhibition of hatching of schistosome eggs; Schistosoma mansoni [Rinaldi 2009]
- RNAi-mediated depletion of LAP-A, phenotype, overview; Leishmania major, Trypanosoma cruzi marinkellei [Timm 2017]
- construction of an enzyme deletion mutant DELTApaaP; Pseudomonas aeruginosa [Zhao 2018]
- construction of mutants of lap genes S-Lap1 to S-Lap8, comparisons of the phenotypes of the mutant alleles of S-Lap genes, mutant Mi(ET)S-Lap3MB01319, overview; Drosophila melanogaster [Laurinyecz 2019]
- construction of mutants of lap genes S-Lap1 to S-Lap8, comparisons of the phenotypes of the mutant alleles of S-Lap genes, mutant Mi(ET1)S-Lap4MB11296, overview; Drosophila melanogaster [Laurinyecz 2019]
- construction of mutants of lap genes S-Lap1 to S-Lap8, comparisons of the phenotypes of the mutant alleles of S-Lap genes, mutant Mi(MIC)S-Lap2MI14597, overview; Drosophila melanogaster [Laurinyecz 2019]
- construction of mutants of lap genes S-Lap1 to S-Lap8, comparisons of the phenotypes of the mutant alleles of S-Lap genes, mutant S-Lap8KK106866, overview; Drosophila melanogaster [Laurinyecz 2019]
- construction of mutants of lap genes S-Lap1 to S-Lap8, comparisons of the phenotypes of the mutant alleles of S-Lap genes, overview; Drosophila melanogaster [Laurinyecz 2019]
- construction of mutants of lap genes S-Lap1 to S-Lap8, comparisons of the phenotypes of the mutant alleles of S-Lap genes, overview. Despite the mitochondrial localization, S-Lap1resc-HA construct is not able to rescue the male sterile phenotype of the S-Lap1DELTA7 mutant, indicating that the C-terminal tag may modify the structure of the protein, which could prevent its normal function; Drosophila melanogaster [Laurinyecz 2019]
- construction of mutants of lap genes S-Lap1 to S-Lap8, comparisons of the phenotypes of the mutant alleles of S-Lap genes, overview. Despite the mitochondrial localization, S-Lap1resc-HA construct is not able to rescue the male sterile phenotype of the S-Lap1DELTA7 mutant, indicating that the C-terminal tag may modify the structure of the protein, which could prevent its normal function. Strong reduction of S-Lap1-HAint in the pellet fraction of testis samples from the S-Lap1-HAint-containing S-Lap2MI14597, S-Lap3MB01319, S-Lap4MB11296, S-Lap5DELTA14, and S-Lap6MI06848 mutants, where the S-Lap1-HAint protein is present mainly in the supernatant, suggesting a problem with paracrystalline formation; Drosophila melanogaster [Laurinyecz 2019]
- construction of transgenic P35S:LapA tomato lines that are silenced in LapA or overexpress LapA. LapAManduca sexta larvae damage less foliage and display delays in growth and development when feeding on LapA-overexpressing transgenic plant leaves. Transgenic ectopic expression of LapA is not sufficient to induce Ser proteinase inhibitor Pin or polyphenol oxidase transcripts in non-wounded leaves. Larvae consume more foliage and attain larger masses when feeding on LapA-SI plants. Jasmonic acid does not complement the wound-signaling phenotype of LapA-SI plants. Phenotypes, overview; Solanum lycopersicum [Fowler 2009]
- knockdown of A-LAP expression by siRNA; Homo sapiens [Park 2014]
- knockdown of TbLAP1 by RNAi resulting in a growth defect; Trypanosoma brucei brucei [Pena-Diaz 2017]
- overexpression and knockdown of the enzyme in breast cancer cells indicate that LAP3 can promote metastasis. A lentiviral vector is introduced to overexpression or knockdown LAP3 in MDA-MB-231 and MCF-7 cells; Homo sapiens [Fang 2019]
- reduction of the numbers of laid eggs in the HlLAP gene knockdown ticks may be due to the degeneration of immature oocytes following deprivation of nutrients such as amino acids supplied not only by midgut HlLAP but also by the ovarian HlLAP; Haemaphysalis longicornis [Hatta 2010]
- D347E (oligonucleotide site-directed mutagenesis, formation of a more complex structure compared to the wild-type enzyme, nearly catalytically inactive with dipeptide substrates); Solanum lycopersicum [Gu 2002]
- D347E (site-directed mutagenesis, inactive mutant); Solanum lycopersicum [Walling 2004]
- D347G (oligonucleotide site-directed mutagenesis, formation of a stable hexamer corresponding to the wild-type enzyme, nearly catalytically inactive with dipeptide substrates); Solanum lycopersicum [Gu 2002]
- D347I (oligonucleotide site-directed mutagenesis, no formation of stable hexamer, inactive mutant); Solanum lycopersicum [Gu 2002]
- D347N (mutation leads to inactivation of peptidase activity but does not have an impact on chaperone activity); Solanum lycopersicum [Scranton 2012]
- D347N (oligonucleotide site-directed mutagenesis, no formation of stable hexamer, inactive mutant); Solanum lycopersicum [Gu 2002]
- D347R (inactive mutant with disrupted hexameric structure has increased chaperone activity); Solanum lycopersicum [Scranton 2012]
- D347R (oligonucleotide site-directed mutagenesis, formation of a stable hexamer corresponding to the wild-type enzyme, reduced catalytic activity with dipeptide substrates compared to the wild-type); Solanum lycopersicum [Gu 2002]
- D347R (site-directed mutagenesis, reduced activity); Solanum lycopersicum [Walling 2004]
- D347S (oligonucleotide site-directed mutagenesis, no formation of stable hexamer, inactive mutant); Solanum lycopersicum [Gu 2002]
- D347V (oligonucleotide site-directed mutagenesis, no formation of stable hexamer, inactive mutant); Solanum lycopersicum [Gu 2002]
- D347Y (oligonucleotide site-directed mutagenesis, formation of a more complex structure compared to the wild-type enzyme); Solanum lycopersicum [Gu 2002]
- D354E (oligonucleotide site-directed mutagenesis, no formation of stable hexamer, inactive mutant); Solanum lycopersicum [Gu 2002]
- D354M (oligonucleotide site-directed mutagenesis, reduced catalytic activity with dipeptide substrates compared to the wild-type); Solanum lycopersicum [Gu 2002]
- D354R (oligonucleotide site-directed mutagenesis, no formation of stable hexamer, reduced catalytic activity with dipeptide substrates compared to the wild-type); Solanum lycopersicum [Gu 2002]
- D375A (leukotriene A4 hydrolase mutant); Homo sapiens [Tholander 2007]
- E343A (site-directed mutagenesis, inactive, dominant-negative mutant); Mus musculus [Yamazaki 2004]
- E365A (site-directed mutagenesis, inactive mutant); Mus musculus [Yamazaki 2004]
- E429A (oligonucleotide site-directed mutagenesis, no formation of stable hexamer, inactive mutant); Solanum lycopersicum [Gu 2002]
- E429D (oligonucleotide site-directed mutagenesis, formation of a stable hexamer corresponding to the wild-type enzyme, activity with dipeptide substrates is similar or slightly reduced compared to the wild-type enzyme); Solanum lycopersicum [Gu 2002]
- E429D (site-directed mutagenesis, 95% activity compared to wild-type enzyme); Solanum lycopersicum [Walling 2004]
- E429G (oligonucleotide site-directed mutagenesis, no formation of stable hexamer, inactive mutant); Solanum lycopersicum [Gu 2002]
- E429Q (oligonucleotide site-directed mutagenesis, no formation of stable hexamer, inactive mutant); Solanum lycopersicum [Gu 2002]
- E429R (inactive mutant with disrupted hexameric structure has increased chaperone activity); Solanum lycopersicum [Scranton 2012]
- E429S (oligonucleotide site-directed mutagenesis, formation of a stable hexamer corresponding to the wild-type enzyme); Solanum lycopersicum [Gu 2002]
- E429V (mutation leads to inactivation of peptidase activity but does not have an impact on chaperone activity); Solanum lycopersicum [Scranton 2012]
- E429V (oligonucleotide site-directed mutagenesis, formation of a stable hexamer corresponding to the wild-type enzyme, reduced catalytic activity with dipeptide substrates compared to the wild-type); Solanum lycopersicum [Gu 2002]
- E429W (oligonucleotide site-directed mutagenesis, formation of a stable hexamer corresponding to the wild-type enzyme, nearly catalytically inactive with dipeptide substrates); Solanum lycopersicum [Gu 2002]
- E429X (site-directed mutagenesis, inactive mutants, overview); Solanum lycopersicum [Walling 2004]
- K310V (increased specificty for Leu as Xaa, no activity with Asp-Leu in opposite to the wild-type enzyme); Salmonella enterica [Mathew 2000]
- K354E (inactive mutant with disrupted hexameric structure has increased chaperone activity); Solanum lycopersicum [Scranton 2012]
- K354E (oligonucleotide site-directed mutagenesis, formation of a more complex structure compared to the wild-type enzyme); Solanum lycopersicum [Gu 2002]
- K354G (oligonucleotide site-directed mutagenesis, formation of a more complex structure compared to the wild-type enzyme); Solanum lycopersicum [Gu 2002]
- K354M (oligonucleotide site-directed mutagenesis, formation of a more complex structure compared to the wild-type enzyme); Solanum lycopersicum [Gu 2002]
- K354N (oligonucleotide site-directed mutagenesis, formation of a more complex structure compared to the wild-type enzyme); Solanum lycopersicum [Gu 2002]
- K354R (mutation leads to inactivation of peptidase activity but does not have an impact on chaperone activity); Solanum lycopersicum [Scranton 2012]
- K354R (oligonucleotide site-directed mutagenesis, formation of a stable hexamer corresponding to the wild-type enzyme); Solanum lycopersicum [Gu 2002]
- K354T (oligonucleotide site-directed mutagenesis, formation of a more complex structure compared to the wild-type enzyme); Solanum lycopersicum [Gu 2002]
- K354W (oligonucleotide site-directed mutagenesis, formation of a more complex structure compared to the wild-type enzyme); Solanum lycopersicum [Gu 2002]
- K354X (site-directed mutagenesis, inactive mutants, overview); Solanum lycopersicum [Walling 2004]
- K528A (gene A-LAP, site-directed mutagenesis, the mutant enzyme shows reduced activity); Homo sapiens [Goto 2006]
- K528H (gene A-LAP, site-directed mutagenesis, the mutant enzyme shows reduced activity); Homo sapiens [Goto 2006]
- K528M (gene A-LAP, site-directed mutagenesis, the mutant enzyme shows reduced activity); Homo sapiens [Goto 2006]
- K528R (A-LAP polymorphism, leads to hypertension); Homo sapiens [Mitsui 2004]
- K528R (gene A-LAP, natural polymorphism and site-directed mutagenesis, hypertension-associated mutant, the mutant enzyme shows reduced activity); Homo sapiens [Goto 2006]
- N345L (the mutation results in 93% reduction in LAP activity); Geobacillus kaustophilus [Chi 2008]
- N345Q (the mutation results in 72% reduction in LAP activity); Geobacillus kaustophilus [Chi 2008]
- N435E (the mutation results in complete loss of the LAP activity); Geobacillus kaustophilus [Chi 2008]
- N435L (the mutation results in complete loss of the LAP activity); Geobacillus kaustophilus [Chi 2008]
- N435Q (the mutation results in complete loss of the LAP activity); Geobacillus kaustophilus [Chi 2008]
- N435R (the mutation results in complete loss of the LAP activity); Geobacillus kaustophilus [Chi 2008]
- R402W (reduced activity with Asp-Leu compared to the wild-type enzyme); Salmonella enterica [Mathew 2000]
- R431A (mutation leads to inactivation of peptidase activity but does not have an impact on chaperone activity); Solanum lycopersicum [Scranton 2012]
- R431A (oligonucleotide site-directed mutagenesis, formation of a stable hexamer corresponding to the wild-type enzyme, nearly catalytically inactive with dipeptide substrates); Solanum lycopersicum [Gu 2002]
- R431G (oligonucleotide site-directed mutagenesis, no formation of stable hexamer, inactive mutant); Solanum lycopersicum [Gu 2002]
- R431K (oligonucleotide site-directed mutagenesis, reduced catalytic activity with dipeptide substrates compared to the wild-type); Solanum lycopersicum [Gu 2002]
- R431K (site-directed mutagenesis, 4fold reduced activity); Solanum lycopersicum [Walling 2004]
- R431Q (oligonucleotide site-directed mutagenesis, formation of a stable hexamer corresponding to the wild-type enzyme); Solanum lycopersicum [Gu 2002]
- R431V (oligonucleotide site-directed mutagenesis, formation of a stable hexamer corresponding to the wild-type enzyme); Solanum lycopersicum [Gu 2002]
- R431W (oligonucleotide site-directed mutagenesis, formation of a stable hexamer corresponding to the wild-type enzyme); Solanum lycopersicum [Gu 2002]
- R440A (essential residue in catalysis); Arabidopsis thaliana [Waditee-Sirisattha 2011]

Subunits:
- ? * 54300, SDS-PAGE; Lactococcus lactis subsp. lactis [Ye 2011]
- primary structure analysis and molecular modeling; Bos taurus [Cappiello 2004]
- quarternary structure of recombinant wild-type and mutant enzymes; Solanum lycopersicum [Gu 2002]
- the modeled protein structure has an N-terminal domain consisting of three alpha-helices and six beta-sheets, a helical region linking the two domains, C-terminal catalytic domain comprising ten alpha-helices and seven beta-sheets; Plasmodium vivax [Rout 2016]
- x * 115000, ERAP1, SDS-PAGE; Homo sapiens [Fruci 2006]
- x * 115000, ERAP2, SDS-PAGE; Homo sapiens [Fruci 2006]
- x * 33000, SDS-PAGE, mature enzyme has the first 79 N-terminal amino acid residues removed (N-terminal sequencing); Aspergillus oryzae [Matsushita-Morita 2011]
- x * 36700, recombinant enzyme lacking the signal peptide, SDS-PAGE; Aspergillus sojae [Huang 2015]
- x * 40000, SDS-PAGE; Thermotoga maritima [Ratnayake 2003]
- x * 52874, mass spectrometry; Bos taurus [Cappiello 2004]
- x * 53500, SDS-PAGE; Escherichia coli [Gu 2000]
- x * 54000, SDS-PAGE; Aquifex aeolicus, Sus scrofa [Khan 2000, Gu 2000]
- x * 55000, LAP-A; Solanum tuberosum [Walling 2004]
- x * 55000, SDS-PAGE; Drosophila melanogaster [Laurinyecz 2019]
- x * 56400, about, sequence calculation; Taenia pisiformis [Zhang 2018b]
- x * 56420, calculated from sequence; Haemaphysalis longicornis [Hatta 2006]
- x * 56700, about, sequence calculation, x * 60000, recombinant His-tagged SmLAP1, SDS-PAGE; Schistosoma mansoni [Maggioli 2018]
- x * 57000, native enzyme, SDS-PAGE, x * 85000, recombinant GST-tagged enzyme, SDS-PAGE; Babesia gibsoni [Jia 2009]
- x * 57500, recombinant enzyme, SDS-PAGE; Schistosoma mansoni [McCarthy 2004]
- x * 58000, SDS-PAGE; Cryptosporidium parvum [Kang 2011]
- x * 59700, about, sequence calculation, x * 63000, recombinant His-tagged SmLAP2, SDS-PAGE; Schistosoma mansoni [Maggioli 2018]
- x * 60000, SDS-PAGE; Arabidopsis thaliana [Waditee-Sirisattha 2011]
- x * 61800, about, sequence calculation; Acanthamoeba castellanii [Lee 2015]
- x * 65000, recombinant enzyme, SDS-PAGE, x * 67831, sequence calculation; Plasmodium falciparum [Gardiner 2006]
- x * 67800, recombinant enzyme, SDS-PAGE; Plasmodium vivax [Lee 2010]
- x * 69370, sequence calculation; Pseudoalteromonas telluritireducens [Zhang 2018a]
- x * 78000, SDS-PAGE; Cannabis sativa [Arima 2000]
- decamer; Bos taurus [Kretschmer 1968a]
- decamer (non-identical, secondary structure); Bos taurus [Kretschmer 1968b]
- dimer (1 * 58000 + 1 * 60000, SDS-PAGE); Phaseolus vulgaris [Mikkonen 1992]
- dimer (2 * 14000, SDS-PAGE); Schistosoma mansoni [Xu 1990]
- dimer (2 * 43200, octamer/dimer mixture at the ratio 2:1, SDS-PAGE); Desulfurococcus amylolyticus [Slutskaya 2012]
- dimer (2 * 48000, SDS-PAGE); Solanum tuberosum [Vujcic 2010]
- dimer (2 * 48000, SDS-PAGE, gel filtration, non-covalently linked); Brevibacterium linens [Foissy 1978]
- dimer (2 * 55000, SDS-PAGE); Lingulodinium polyedra [Sankievicz 1999]
- dimer (LAP-A is a dimer of trimers containing six monomers of bilobal structure. Each trimer is formed by the interactions of the C-terminal domains of three LAP-A monomers at the center with the N-termini stretching out to form a triangular shape); Solanum lycopersicum [Duprez 2014]
- dodecamer; Pyrococcus horikoshii [Russo 2004, Dura 2005]
- hexamer; Solanum lycopersicum, Xanthomonas oryzae [Boulila-Zoghlami 2011, Kim 2013]
- hexamer (3 * ab, a: 53000, b: 65000, SDS-PAGE); Homo sapiens [Kohno 1986]
- hexamer (6 * 46360-46362, mass spectrometry and DNA sequence calculation); Salmonella enterica [Mathew 2000]
- hexamer (6 * 53700, SDS-PAGE, 6 * 52874, mass spectrometry); Bos taurus [Cappiello 2004]
- hexamer (6 * 54000, SDS-PAGE); Sus scrofa, Arabidopsis thaliana, Setaria cervi, Schizosaccharomyces pombe [Oettgen 1985, Bartling 1994, Pokharel 2008, Herrera-Camacho 2007]
- hexamer (6 * 55000, wild-type); Solanum lycopersicum [Gu 2002]
- hexamer (6 * 55000, wound-induced LAP-A); Solanum lycopersicum [Walling 2004]
- hexamer (6 * 60000, SDS-PAGE); Plasmodium falciparum [Stack 2007]
- hexamer (6 * 62337, recombinant His-tagged enzyme, amino acid sequence calculation); Leishmania donovani [Morty 2002]
- hexamer (6 * 62424, recombinant His-tagged enzyme, amino acid sequence calculation); Leishmania amazonensis [Morty 2002]
- hexamer (6 * 62569, recombinant His-tagged enzyme, amino acid sequence calculation); Leishmania major [Morty 2002]
- hexamer (6 * 67000, SDS-PAGE); Morimus funereus [Bozic 2008]
- hexamer (disruption of hexameric structure increases in vitro chaperone activity); Solanum lycopersicum [Scranton 2012]
- hexamer (homohexamer); Sus scrofa [Straeter 2004a]
- hexamer (homohexamer, lens enzyme three-dimensional structure and protein fold, overview); Bos taurus [Ogata 1996]
- hexamer (oligomeric structure, overview); Sus scrofa [Laslo 2009]
- hexamer (x * 58000 + x * 66000); Phaseolus vulgaris [Walling 2004]
- homodimer; Plasmodium vivax [Rout 2016]
- homohexamer; Vibrio cholerae, Mycoplasma hyopneumoniae, Leishmania major, Trypanosoma brucei brucei [Lutfullah 2009, Jarocki 2015, Timm 2017]
- homohexamer (6 * 55000, SDS-PAGE, calculated: 55891 Da); Trypanosoma cruzi [Cadavid-Restrepo 2011]
- homohexamer (6 * 56401, calculated, His-tagged-thioredoxin fusion protein: 67000Da (SDS-PAGE)); Fasciola hepatica [Maggioli 2011]
- homohexamer (6 * 65800, about, sequence calculation, 6 * 66000, native enzyme, SDS-PAGE, 6 * 72000, recombinant His-tagged enzyme, SDS-PAGE); Echinococcus granulosus [Wu 2018]
- homohexamer (6 * 70000, SDS-PAGE); Trypanosoma brucei brucei [Pena-Diaz 2017]
- homohexamer (the hexamer is the most abundant species, while as the concentration was lowered, the proportion of trimers increases); Trypanosoma cruzi marinkellei [Timm 2017]
- monomer (1 * 106000, recombinant enzyme, SDS-PAGE); Homo sapiens [Hattori 2000]
- monomer (1 * 110000, SDS-PAGE); Homo sapiens [Kumagai 1991]
- monomer (1 * 27500, SDS-PAGE); Streptomyces rimosus [Vitale 1986]
- monomer (1 * 57000, isozymes LAP1, LAP2, and LAP3); Hordeum vulgare [Ogiwara 2005]
- monomer (1 * 58000, SDS-PAGE); Bacillus sp. (in: Bacteria) [Lee 1998]
- monomer (1 * 67000, SDS-PAGE); Streptomyces hygroscopicus [Karadzic 2002]

Enzyme: EC 3.4.11.1: leucyl aminopeptidase.

References:
[Ogata 1996] Ogata, K.; Ohno, R.; Morioka, S.; Terao, K. Further study on association of 5SrRNA-L5 protein complex and methionyl-tRNA to methionyl-tRNA synthetase in the macromolecular aminoacyl-tRNA synthetase complex (1996), J. Biochem., 120, 869-880.
[Kohno 1986] Kohno, H.; Kanda, S.; Kanno, T. Immunoaffininty purification and characterization of leucine aminopeptidase from human liver (1986), J. Biol. Chem., 61, 10744-10748.
[Vitale 1986] Vitale, L.; Renko, M.; Lenarcic, B.; Turk, V.; Pokorny, M. Streptomyces rimosus extracellular proteases (1986), Appl. Microbiol. Biotechnol., 23, 449-455.
[Oettgen 1985] Oettgen, H.C.; Taylor, A. Purification, preliminary characterization, and immunological comparison of hog lens leucine aminopeptidase (EC 3.4.11.1) with hog kidney and beef lens aminopeptidase (1985), Anal. Biochem., 146, 238-245.
[Foissy 1978] Foissy, H. Some properties of aminopeptidase from Brevibacterium linens (1978), FEMS Microbiol. Lett., 3, 207-210.
[Mikkonen 1992] Mikkonen, A. Purification and characterization of leucine aminopeptidase from kidney bean cotyledons (1992), Physiol. Plant., 84, 393-398.
[Kretschmer 1968a] Kretschmer, K.; Hanson, H. Kristallisierte Leucinaminopeptidase aus Rinderaugenlinsen (1968), Hoppe-Seyler's Z. Physiol. Chem., 349, 831-845.
[Kretschmer 1968b] Kretschmer, K. Kristallisierte Leucinaminopeptidase aus Rinderaugenlinsen (1968), Hoppe-Seyler's Z. Physiol. Chem., 349, 846-856.
[Bartling 1994] Bartling, D.; Nosek, J. Molecular and immunological characterization of leucine aminopeptidase in Arabidopsis thaliana: A new antibody suggests a semi-constitutive regulation of aphylogenetically old enzyme (1994), Plant Sci., 9, 199-209.
[Sankievicz 1999] Sankievicz, D.; Colepicolo, P. A new member of the leucyl aminopeptidase family purified and identified from a marine unicellular algae (1999), Biochem. Biophys. Res. Commun., 262, 557-561.
[Kumagai 1991] Kumagai, Y.; Watanabe, Y.; Fujimoto, Y. Purification and characterization of leucine-specific aminopeptidase from the soluble fraction of human placenta (1991), Biochem. Med. Metab. Biol., 46, 110-118.
[Xu 1990] Xu, Y.Z.; Shawar, S.M.; Dresden, M.H. Schistosoma mansoni: Purification and characterization of a membrane-associated leucine aminopeptidase (1990), Exp. Parasitol., 70, 124-133.
[Lee 1998] Lee, G.D.; Chun, S.S.; Kho, Y.H.; Chun, H.K. Purification and properties of an extracellular leucine aminopeptidase from the Bacillus sp. N2 (1998), J. Appl. Microbiol., 84, 561-566.
[Mathew 2000] Mathew, Z.; Knox, T.M.; Miller, C.G. Salmonella enterica serovar Typhimurium peptidase B is a leucyl aminopeptidase with specificity for acidic amino acids (2000), J. Bacteriol., 182, 3383-3393.
[Cappiello 2004] Cappiello, M.; Lazzarotti, A.; Buono, F.; Scaloni, A.; D'ambrosio, C.; Amodeo, P.; Mendez, B.L.; Pelosi, P.; Del Corso, A.; Mura, U. New role for leucyl aminopeptidase in glutathione turnover (2004), Biochem. J., 378, 35-44.
[Khan 2000] Khan, A.R.; Nirasawa, S.; Kaneko, S.; Shimonishi, T.; Hyashi, K. Characterization of a solvent resistant and thermostable aminopeptidase from the hyperthermophilic bacterium, Aquifex aeolicus (2000), Enzyme Microb. Technol., 27, 83-88.
[Gu 2000] Gu, Y.Q.; Walling, L.L. Specificity of the wound-induced leucine aminopeptidase (LAP-A) of tomato. Activity on dipeptide and tripeptide substrates (2000), Eur. J. Biochem., 267, 1178-1187.
[Gu 2002] Gu, Y.Q.; Walling, L.L. Identification of residues critical for activity of the wound-induced leucine aminopeptidase (LAP-A) of tomato (2002), Eur. J. Biochem., 269, 1630-1640.
[Hattori 2000] Hattori, A.; Kitatani, K.; Matsumoto, H.; Miyazawa, S.; Rogi, T.; Tsuruoka, N.; Mizutani, S.; Natori, Y.; Tsujimoto, M. Characterization of recombinant human adipocyte-derived leucine aminopeptidase expressed in chinese hamster ovary cells (2000), J. Biochem., 128, 755-762.
[Morty 2002] Morty, R.E.; Morehead, J. Cloning and characterization of a leucyl aminopeptidase from three pathogenic Leishmania species (2002), J. Biol. Chem., 29, 26057-26065.
[Karadzic 2002] Karadzic, I.; Izrael, L.; Gojgic-Cvijovic, G.; Vujcic, Z. Leucine aminopeptidase from Streptomyces hygroscopicus is controlled by a low molecular weight inhibitor (2002), J. Biosci. Bioeng., 94, 309-314.
[Mitsui 2004] Mitsui, T.; Nomura, S.; Itakura, A.; Mizutani, S. Role of aminopeptidases in the blood pressure regulation (2004), Biol. Pharm. Bull., 27, 768-771.
[Arima 2000] Arima, K.; Uchikoba, T.; Shimada, M.; Yonezawa, H.; Kaneda, M. Purification and some properties of an aminopeptidase from the seeds of Cannabis sativa (2000), Biosci. Biotechnol. Biochem., 64, 1055-1057.
[Yamazaki 2004] Yamazaki, T.; Akada, T.; Niizeki, O.; Suzuki, T.; Miyashita, H.; Sato, Y. Puromycin-insensitive leucyl-specific aminopeptidase (PILSAP) binds and catalyzes PDK1, allowing VEGF-stimulated activation of S6K for endothelial cell proliferation and angiogenesis (2004), Blood, 104, 2345-2352.
[Goto 2006] Goto, Y.; Hattori, A.; Ishii, Y.; Tsujimoto, M. Reduced activity of the hypertension-associated Lys528Arg mutant of human adipocyte-derived leucine aminopeptidase (A-LAP)/ER-aminopeptidase-1 (2006), FEBS Lett., 580, 1833-1838.
[Straeter 2004a] Straeter, N.; Lipscomb, W.N. Leucine aminopeptidase (2004), Handbook of Metalloproteins (Messerschmidt, A. ; Huber R. Wieghardt, K. ; Poulos, T. , eds. ) Wiley, 3, 199-207.
[Walling 2004] Walling, L.L. Leucyl aminopeptidase (plant) (2004), Handbook of Proteolytic Enzymes (2nd Edition), 1, 901-905.
[McCarthy 2004] McCarthy, E.; Stack, C.; Donnelly, S.M.; Doyle, S.; Mann, V.H.; Brindley, P.J.; Stewart, M.; Day, T.A.; Maule, A.G.; Dalton, J.P. Leucine aminopeptidase of the human blood flukes, Schistosoma mansoni and Schistosoma japonicum (2004), Int. J. Parasitol., 34, 703-714.
[Russo 2004] Russo, S.; Baumann, U. Crystal structure of a dodecameric tetrahedral-shaped aminopeptidase (2004), J. Biol. Chem., 279, 51275-51281.
[Gardiner 2006] Gardiner, D.L.; Trenholme, K.R.; Skinner-Adams, T.S.; Stack, C.M.; Dalton, J.P. Overexpression of leucyl aminopeptidase in Plasmodium falciparum parasites. Target for the antimalarial activity of bestatin (2006), J. Biol. Chem., 281, 1741-1745.
[Fruci 2006] Fruci, D.; Ferracuti, S.; Limongi, M.Z.; Cunsolo, V.; Giorda, E.; Fraioli, R.; Sibilio, L.; Carroll, O.; Hattori, A.; Van Endert, P.M.; Giacomini, P. Expression of endoplasmic reticulum aminopeptidases in EBV-B cell lines from healthy donors and in leukemia/lymphoma, carcinoma, and melanoma cell lines (2006), J. Immunol., 176, 4869-4879.
[Ogiwara 2005] Ogiwara, N.; Amano, T.; Satoh, M.; Shioi, Y. Leucine aminopeptidase from etiolated barley seedlings: characterization and partial purification of isoforms (2005), Plant Sci., 168, 575-581.
[Pokharel 2008] Pokharel, D.R.; Rathaur, S. Purification and characterization of a leucine aminopeptidase from the bovine filarial parasite Setaria cervi (2008), Acta Trop., 106, 1-8.
[Bozic 2008] Bozic, N.; Ivanovic, J.; Nenadovic, V.; Bergstroem, J.; Larsson, T.; Vujcic, Z. Purification and properties of major midgut leucyl aminopeptidase of Morimus funereus (Coleoptera, Cerambycidae) larvae (2008), Comp. Biochem. Physiol. B, 149, 454-462.
[Herrera-Camacho 2007] Herrera-Camacho, I.; Rosas-Murrieta, N.H.; Rojo-Dominguez, A.; Millan, L.; Reyes-Leyva, J.; Santos-Lopez, G.; Suarez-Rendueles, P. Biochemical characterization and structural prediction of a novel cytosolic leucyl aminopeptidase of the M17 family from Schizosaccharomyces pombe (2007), FEBS J., 274, 6228-6240.
[Hatta 2006] Hatta, T.; Kazama, K.; Miyoshi, T.; Umemiya, R.; Liao, M.; Inoue, N.; Xuan, X.; Tsuji, N.; Fujisaki, K. Identification and characterisation of a leucine aminopeptidase from the hard tick Haemaphysalis longicornis (2006), Int. J. Parasitol., 36, 1123-1132.
[Stack 2007] Stack, C.M.; Lowther, J.; Cunningham, E.; Donnelly, S.; Gardiner, D.L.; Trenholme, K.R.; Skinner-Adams, T.S.; Teuscher, F.; Grembecka, J.; Mucha, A.; Kafarski, P.; Lua, L.; Bell, A.; Dalton, J.P. Characterization of the Plasmodium falciparum M17 leucyl aminopeptidase. A protease involved in amino acid regulation with potential for antimalarial drug development (2007), J. Biol. Chem., 282, 2069-2080.
[Tholander 2007] Tholander, F.; Haeggstroem, J.Z. Assay for rapid analysis of the tri-peptidase activity of LTA4 hydrolase (2007), Proteins, 67, 1113-1118.
[Chi 2008] Chi, M.C.; Ong, P.L.; Hsu, W.H.; Chen, Y.H.; Huang, H.B.; Lin, L.L. Role of the invariant Asn345 and Asn435 residues in a leucine aminopeptidase from Bacillus kaustophilus as evaluated by site-directed mutagenesis (2008), Int. J. Biol. Macromol., 43, 481-487.
[Lutfullah 2009] Lutfullah, G.; Azhar, N.; Amin, F.; Khan, Z.; Azim, M.K.; Shouqat, K.; Noor, S.; Ali, R. Structural bioinformatics of Vibrio cholerae aminopeptidase A (PepA) monomer (2009), Protein Pept. Lett., 16, 36-45.
[Vujcic 2010] Vujcic, Z.; Loncar, N.; Dojnov, B.; Milovanovic, A.; Vujcic, M.; Bozic, N. Characterisation of leucyl aminopeptidase from Solanum tuberosum tuber (2010), Food Chem., 121, 418-423.
[Laslo 2009] Laslo, A.C.; Ganea, E.; Obinger, C. Refolding of hexameric porcine leucine aminopeptidase using a cationic detergent and dextrin-10 as artificial chaperones (2009), J. Biotechnol., 140, 162-168.
[Rinaldi 2009] Rinaldi, G.; Morales, M.E.; Alrefaei, Y.N.; Cancela, M.; Castillo, E.; Dalton, J.P.; Tort, J.F.; Brindley, P.J. RNA interference targeting leucine aminopeptidase blocks hatching of Schistosoma mansoni eggs (2009), Mol. Biochem. Parasitol., 167, 118-126.
[Lee 2010] Lee, J.Y.; Song, S.M.; Seok, J.W.; Jha, B.K.; Han, E.T.; Song, H.O.; Yu, H.S.; Hong, Y.; Kong, H.H.; Chung, D.I. M17 leucine aminopeptidase of the human malaria parasite Plasmodium vivax (2010), Mol. Biochem. Parasitol., 170, 45-48.
[Hatta 2010] Hatta, T.; Tsuji, N.; Miyoshi, T.; Islam, M.K.; Alim, M.A.; Yamaji, K.; Anisuzzaman, K.; Fujisaki, K. Leucine aminopeptidase, HlLAP, from the ixodid tick Haemaphysalis longicornis, plays vital roles in the development of oocytes (2010), Parasitol. Int., 59, 286-289.
[Jia 2009] Jia, H.; Terkawi, M.A.; Aboge, G.O.; Goo, Y.K.; Luo, Y.; Li, Y.; Yamagishi, J.; Nishikawa, Y.; Igarashi, I.; Sugimoto, C.; Fujisaki, K.; Xuan, X. Characterization of a leucine aminopeptidase of Babesia gibsoni (2009), Parasitology, 136, 945-952.
[Fowler 2009] Fowler, J.H.; Narvaez-Vasquez, J.; Aromdee, D.N.; Pautot, V.; Holzer, F.M.; Walling, L.L. Leucine aminopeptidase regulates defense and wound signaling in tomato downstream of jasmonic acid (2009), Plant Cell, 21, 1239-1251.
[Cadavid-Restrepo 2011] Cadavid-Restrepo, G.; Gastardelo, T.; Faudry, E.; De Almeida, H.; Bastos, I.; Negreiros, R.; Lima, M.; Assump?ß?£o, T.; Almeida, K.; Ragno, M.; Ebel, C.; Ribeiro, B.; Felix, C.; Santana, J. The major leucyl aminopeptidase of Trypanosoma cruzi (LAPTc) assembles into a homohexamer and belongs to the M17 family of metallopeptidases (2011), BMC Biochem., 12, 46.
[Matsushita-Morita 2011] Matsushita-Morita, M.; Tada, S.; Suzuki, S.; Hattori, R.; Marui, J.; Furukawa, I.; Yamagata, Y.; Amano, H.; Ishida, H.; Takeuchi, M.; Kashiwagi, Y.; Kusumoto, K. Overexpression and characterization of an extracellular leucine aminopeptidase from Aspergillus oryzae (2011), Curr. Microbiol., 62, 557-564.
[Ye 2011] Ye, X.; Ng, T. Purification and characterisation of a leucine aminopeptidase from Lactococcus lactis subsp. lactis cultured in skim milk (2011), Int. Dairy J., 21, 501-503.
[Waditee-Sirisattha 2011] Waditee-Sirisattha, R.; Shibato, J.; Rakwal, R.; Sirisattha, S.; Hattori, A.; Nakano, T.; Takabe, T.; Tsujimoto, M. The Arabidopsis aminopeptidase LAP2 regulates plant growth, leaf longevity and stress response (2011), New Phytol., 191, 958-969.
[Kang 2011] Kang, J.; Ju, H.; Sohn, W.; Na, B. Molecular cloning and characterization of a M17 leucine aminopeptidase of Cryptosporidium parvum (2011), Parasitology, 138, 682-690.
[Boulila-Zoghlami 2011] Boulila-Zoghlami, L.; Gallusci, P.; Holzer, F.M.; Basset, G.J.; Djebali, W.; Chaibi, W.; Walling, L.L.; Brouquisse, R. Up-regulation of leucine aminopeptidase-A in cadmium-treated tomato roots (2011), Planta, 234, 857-863.
[Maggioli 2011] Maggioli, G.; Acosta, D.; Silveira, F.; Rossi, S.; Giacaman, S.; Basika, T.; Gayo, V.; Rosadilla, D.; Roche, L.; Tort, J.; Carmona, C. The recombinant gut-associated M17 leucine aminopeptidase in combination with different adjuvants confers a high level of protection against Fasciola hepatica infection in sheep (2011), Vaccine, 29, 9057-9063.
[Dura 2005] Dura, M.A.; Receveur-Brechot, V.; Andrieu, J.P.; Ebel, C.; Schoehn, G.; Roussel, A.; Franzetti, B. Characterization of a TET-like aminopeptidase complex from the hyperthermophilic archaeon Pyrococcus horikoshii (2005), Biochemistry, 44, 3477-3486.
[Slutskaya 2012] Slutskaya, E.S.; Bezsudnova, E.Y.; Mardanov, A.V.; Gumerov, V.M.; Rakitina, T.V.; Popov, V.O.; Lipkin, V.M. Characterization of a novel M42 aminopeptidase from crenarchaeon Desulfurococcus kamchatkensis (2012), Dokl. Biochem. Biophys., 442, 30-32.
[Duprez 2014] Duprez, K.; Scranton, M.A.; Walling, L.L.; Fan, L. Structure of tomato wound-induced leucine aminopeptidase sheds light on substrate specificity (2014), Acta Crystallogr. Sect. D, 70, 1649-1658.
[Scranton 2012] Scranton, M.A.; Yee, A.; Park, S.Y.; Walling, L.L. Plant leucine aminopeptidases moonlight as molecular chaperones to alleviate stress-induced damage (2012), J. Biol. Chem., 287, 18408-18417.
[Kim 2013] Kim, J.K.; Natarajan, S.; Park, H.; Huynh, K.H.; Lee, S.H.; Kim, J.G.; Ahn, Y.J.; Kang, L.W. Crystal structure of XoLAP, a leucine aminopeptidase, from Xanthomonas oryzae pv. oryzae (2013), J. Microbiol., 51, 627-632.
[Jarocki 2015] Jarocki, V.M.; Santos, J.; Tacchi, J.L.; Raymond, B.B.; Deutscher, A.T.; Jenkins, C.; Padula, M.P.; Djordjevic, S.P. MHJ_0461 is a multifunctional leucine aminopeptidase on the surface of Mycoplasma hyopneumoniae (2015), Open biology, 5, 140175.
[Ratnayake 2003] Ratnayake, S.; Selvarkumar, P.; Hayashi, K. A putative proline iminopeptidase of Thermotoga maritima is a leucine aminopeptidase with lysine-p-nitroanilide hydrolyzing activity (2003), Enzyme Microb. Technol., 32, 414-421 .
[Huang 2015] Huang, W.Q.; Zhong, L.F.; Meng, Z.Z.; You, Z.J.; Li, J.Z.; Luo, X.C. The structure and enzyme characteristics of a recombinant leucine aminopeptidase rLap1 from Aspergillus sojae and its application in debittering (2015), Appl. Biochem. Biotechnol., 177, 190-206 .
[Park 2014] Park, H.; Shim, J.S.; Kim, B.S.; Jung, H.J.; Huh, T.L.; Kwon, H.J. Purpurin inhibits adipocyte-derived leucine aminopeptidase and angiogenesis in a zebrafish model (2014), Biochem. Biophys. Res. Commun., 450, 561-567 .
[Rout 2016] Rout, S.; Mahapatra, R.K. In silico screening of novel inhibitors of M17 leucine amino peptidase (LAP) of Plasmodium vivax as therapeutic candidate (2016), Biomed. Pharmacother., 82, 192-201 .
[Zhang 2018a] Zhang, H.; Wang, H.; Liu, R.; Wang, L.; Song, L. Cloning and characterization of a leucine aminopeptidase from Pseudoalteromonas telluritireducens DSM 16098, a strain isolated from hydrothermal vents fluid (2018), Deep-Sea Res. Part I: Oceanogr. Res. Pap., 138, 114-121 .
[Zhao 2018] Zhao, T.; Zhang, Y.; Wu, H.; Wang, D.; Chen, Y.; Zhu, M.-J.; Ma, L.Z. Extracellular aminopeptidase modulates biofilm development of Pseudomonas aeruginosa by affecting matrix exopolysaccharide and bacterial cell death (2018), Environ. Microbiol. Rep., 10, 583-593 .
[Zhang 2018b] Zhang, S.; Cai, X.; Luo, X.; Wang, S.; Guo, A.; Hou, J.; Wu, R. Molecular cloning and characterization of leucine aminopeptidase gene from Taenia pisiformis (2018), Exp. Parasitol., 186, 1-9 .
[Wu 2018] Wu, M.; Yan, M.; Xu, J.; Liang, Y.; Gu, X.; Xie, Y.; Jing, B.; Lai, W.; Peng, X.; Yang, G. Expression, tissue localization and serodiagnostic potential of Echinococcus granulosus leucine aminopeptidase (2018), Int. J. Mol. Sci., 19, 1063-1075 .
[Xi 2015] Xi, H.; Tian, Y.; Zhou, N.; Zhou, Z.; Shen, W. Characterization of an N-glycosylated Bacillus subtilis leucine aminopeptidase expressed in Pichia pastoris (2015), J. Basic Microbiol., 55, 236-246 .
[Fang 2019] Fang, C.; Zhang, J.; Yang, H.; Peng, L.; Wang, K.; Wang, Y.; Zhao, X.; Liu, H.; Dou, C.; Shi, L.; Zhao, C.; Liang, S.; Li, D.; Wang, X. Leucine aminopeptidase 3 promotes migration and invasion of breast cancer cells through upregulation of fascin and matrix metalloproteinases-2/9 expression (2019), J. Cell. Biochem., 120, 3611-3620 .
[Maggioli 2018] Maggioli, G.; Rinaldi, G.; Giaudrone, I.; Berasain, P.; Tort, J.F.; Brindley, P.J.; Carmona, C. Expression, purification and characterization of two leucine aminopeptidases of the blood fluke, Schistosoma mansoni (2018), Mol. Biochem. Parasitol., 219, 17-23 .
[Timm 2017] Timm, J.; Valente, M.; Garcixada-Caballero, D.; Wilson, K.; Gonzalez-Pacanowska, D. Structural characterization of acidic M17 leucine aminopeptidases from the TriTryps and evaluation of their role in nutrient starvation in Trypanosoma brucei (2017), mSphere, 2, e00226-17 .
[Laurinyecz 2019] Laurinyecz, B.; Vedelek, V.; Kovacs, A.L.; Szilasi, K.; Lipinszki, Z.; Slezak, C.; Darula, Z.; Juhasz, G.; Sinka, R. Sperm-leucylaminopeptidases are required for male fertility as structural components of mitochondrial paracrystalline material in Drosophila melanogaster sperm (2019), PLoS Genet., 15, e1007987 .
[Lee 2015] Lee, Y.R.; Na, B.K.; Moon, E.K.; Song, S.M.; Joo, S.Y.; Kong, H.H.; Goo, Y.K.; Chung, D.I.; Hong, Y. Essential role for an M17 leucine aminopeptidase in encystation of Acanthamoeba castellanii (2015), PLoS ONE, 10, e0129884 .
[Pena-Diaz 2017] Pena-Diaz, P.; Vancova, M.; Resl, C.; Field, M.C.; Lukes, J. A leucine aminopeptidase is involved in kinetoplast DNA segregation in Trypanosoma brucei (2017), PLoS Pathog., 13, e1006310 .